Automatic matches of the figure's words to Homo sapiens gene names (unchecked): IFNA1, POLE3, RPL29P31, H3P11, IFNAR1, IFNAR2, SLC10A1, TYK2, FURIN, DYNC1H1, CHP1, PHB2, PHGDH, GRIK4, TUBA1B, UCN2

Caption: Model of action of p22-mediated inhibition of IFN-α signaling. HBV virion infects hepatocyte via sodium-taurocholate cotransporting polypeptide (NTCP)-mediated entry, followed by nuclear import of nucleocapsid and the establishment of cccDNA episome. cccDNA serves as the transcription template to produce viral mRNAs. During the translation of precore protein from the 3.5-kb precore mRNA, the initially translated N-terminal signal peptide is recognized by the cellular signal recognition particle (SRP) receptor and directed to the rough ER. After the cleavage of signal peptide by ER-associated signal peptidase (SPase), the translation resumes and p22 is synthesized and enters the ER lumen. Subsequently, p22 is sorted into the Golgi apparatus, where the CTD is cleaved off by Golgi apparatus-resident endopeptidase furin to generate the secreted HBeAg/p17. In the meantime, a portion of p22 is retrotranslocated into the cytosol from the ER and can be further imported into the nuclear compartment due to the presence of the NLS motif on the CTD domain, which is recognized by cellular nuclear transportation receptor karyopherin α1 (Kα1). When the cell receives IFN-α treatment, the cytoplasmic p22 can blunt the IFN-α-elicited JAK-STAT pathway through competing with the binding of Kα1 with activated pSTAT, leading to downregulated IFN signaling and ISG expression. This mode of action represents a viral strategy to evade the innate antiviral response. This scheme was illustrated by using the Biology Bundle of Motifolio Drawing Toolkits.
Paper: Hepatitis B Virus Precore Protein p22 Inhibits Alpha Interferon Signaling by Blocking STAT Nuclear Translocation. Bidisha Mitra, et al. J Virol. 2019 Jul 1;93(13):e00196-19. PMC6580977, F10
Pathway figure: Model of action of p22-mediated inhibition of IFNA signaling
